# Sulfite oxidase, mitochondrial (Sulfite oxidase, suox, UniProt A0A0R4IKF7)

Organism: not recorded

## Reactions catalysed
Sulfite + Oxygen + Water => Sulfate + Hydrogen peroxide